# PTPN3
Organism: Homo sapiens
Modification: phosphorylation
Protein name: Tyrosine-protein phosphatase non-receptor type 3

Substrates and sites (the sources may list a subunit or partner of the modifying enzyme):
- GHR: Tyr534 [SIGNOR; PMID 12907755]
- VCP: Tyr796 [SIGNOR; PMID 10364224]; Tyr805 [SIGNOR; PMID 10364224]